Pathway figure: Hypericum perforatum L. and the Underlying Molecular Mechanisms for Its Choleretic, Cholagogue, and Regenerative Properties †
Paper: Hypericum perforatum L. and the Underlying Molecular Mechanisms for Its Choleretic, Cholagogue, and Regenerative Properties †. Ala Mohagheghzadeh, et al. Pharmaceuticals (Basel). 2023 Jun;16(6). PMC10300974, F5
Possible Homo sapiens genes, matched automatically to the figure's text: SRC, ICAM1, EGFR, BAX, TLR2, S100A8, CXCL2, CXCR2, ILK

Caption: A summary of the function of cholestasis-related genes affected by Hypericum extract (A) EGFR activation by EGF or any EGFR ligands leads to activating SRC and eventually induces choleresis (B) ICAM-1 is an expressed binding molecule on neutrophils, which mediates the neutrophil recruitment to the inflammatory sites (C) OPN expression in the liver helps with liver regeneration, regulating hepatic infiltration of macrophages and neutrophils. When a ligand binds to integrin, the structure of integrin changes, and ILK binds to the tail of integrin, resulting in the activation of the ternary complex of ILK, PINCH, and PARVIN. As a result of activating this signaling pathway, HSCs become activated, motile, and synthesize more ECM components, including collagen type I, α-actin, and fibronectin. PLOD3 generates hydroxylysine-linked carbohydrates, which are important for collagen biosynthesis (D) Cholestasis can cause apoptosis and necrosis in hepatocytes and cholangiocytes. Following oxidative stress and increased accumulation of ROS, cholestasis induces BAX expression. BAX, as a pro-apoptotic member of the Bcl-2 family, activates caspases, and releases mitochondrial inter-membrane space (IMS). Catalase is increased in cholestasis, which is due to the increased demand for hepatocyte detoxification from excess production of H2O2 (E) TLR2/S100A8/S100A9 signaling pathway is introduced as hepatic CXCL2 regulator, which results in neutrophil recruitment
